Phosphatidylcholine Biosynthesis PC(11M3/13D5) (SMP0030288, PW031170)

Organism: Homo sapiens
Category: Metabolite Pathway / Metabolic

Description:
Phosphatidylcholines (PC) are a class of phospholipids that incorporate a phosphocholine headgroup into a diacylglycerol backbone. They are the most abundant phospholipid in eukaryotic cell membranes and has both structural and signalling roles. In eukaryotes, there exist two phosphatidylcholine biosynthesis pathways: the Kennedy pathway and the methylation pathway. The Kennedy pathway begins with the direct phosphorylation of free choline into phosphocholine followed by conversion into CDP-choline and subsequently phosphatidylcholine. It is the major synthesis route in animals. The methylation pathway involves the 3 successive methylations of phosphatidylethanolamine to form phosphatidylcholine. The first reaction of the Kennedy pathway involves the cytosol-localized enzyme choline/ethanolamine kinase catalyzing the conversion of choline into phosphocholine. Second, choline-phosphate cytidylyltransferase, localized to the endoplasmic reticulum membrane, catalyzes the conversion of phosphocholine to CDP-choline. Last, choline/ethanolaminephosphotransferase catalyzes phosphatidylcholine biosynthesis from CDP-choline. It requires either magnesium or manganese ions as cofactors. A parallel Kennedy pathway forms phosphatidylethanolamine from ethanolamine - the only difference being a different enzyme, ethanolamine-phosphate cytidylyltransferase, catalyzing the second step. Phosphatidylethanolamine is also synthesized from phosphatidylserine in the mitochondrial membrane by phosphatidylserine decarboxylase. Phosphatidylethanolamine funnels into the methylation pathway in which phosphatidylethanolamine N-methyltransferase (PEMT) then catalyzes three sequential N-methylation steps to convert phosphatidylethanolamine to phosphatidylcholine. PEMT uses S-adenosyl-L-methionine as a methyl donor.

Proteins:
Phosphatidylethanolamine N-methyltransferase (PEMT, Q9UBM1); Phosphatidylserine decarboxylase proenzyme (PISD, Q9UG56); Ethanolamine-phosphate cytidylyltransferase (PCYT2, Q99447); Choline/ethanolaminephosphotransferase 1 (CEPT1, Q9Y6K0); Choline kinase alpha (CHKA, P35790); Choline-phosphate cytidylyltransferase A (PCYT1A, P49585)

Metabolites:
Adenosine diphosphate; Adenosine triphosphate; CDP-Choline; CDP-Ethanolamine; Carbon dioxide; Choline; Cytidine monophosphate; Cytidine triphosphate; DG(11M3/13D5/0:0); Ethanolamine; Hydrogen Ion; O-Phosphoethanolamine; PC(11M3/13D5); PE(11M3/13D5); PE-NMe(11M3/13D5); PE-NMe2(11M3/13D5); PS(11M3/13D5); Phosphorylcholine; Pyrophosphate; S-Adenosylhomocysteine; S-Adenosylmethionine

Reactions and transport:
1. PS(11M3/13D5) => Carbon dioxide + PE(11M3/13D5); catalysed by Phosphatidylserine decarboxylase proenzyme (PISD)
2. PE(11M3/13D5) + S-Adenosylmethionine => S-Adenosylhomocysteine + PE-NMe(11M3/13D5); catalysed by Phosphatidylethanolamine N-methyltransferase (PEMT)
3. PE-NMe(11M3/13D5) + S-Adenosylmethionine => S-Adenosylhomocysteine + PE-NMe2(11M3/13D5); catalysed by Phosphatidylethanolamine N-methyltransferase (PEMT); EC 2.1.1.71
4. PE-NMe2(11M3/13D5) + S-Adenosylmethionine => S-Adenosylhomocysteine + PC(11M3/13D5); catalysed by Phosphatidylethanolamine N-methyltransferase (PEMT); EC 2.1.1.71
5. Ethanolamine + Adenosine triphosphate => Adenosine diphosphate + Hydrogen Ion + O-Phosphoethanolamine; catalysed by Choline kinase alpha (CHKA); EC 2.7.1.82
6. Cytidine triphosphate + O-Phosphoethanolamine => CDP-Ethanolamine + Pyrophosphate; catalysed by Ethanolamine-phosphate cytidylyltransferase (PCYT2); EC 2.7.7.14
7. CDP-Ethanolamine + DG(11M3/13D5/0:0) => Cytidine monophosphate + PE(11M3/13D5); catalysed by Choline/ethanolaminephosphotransferase 1 (CEPT1)
8. Choline + Adenosine triphosphate => Adenosine diphosphate + Phosphorylcholine; catalysed by Choline kinase alpha (CHKA)
9. Cytidine triphosphate + Phosphorylcholine => CDP-Choline + Pyrophosphate; catalysed by Choline-phosphate cytidylyltransferase A (PCYT1A); EC 2.7.7.15
10. CDP-Choline + DG(11M3/13D5/0:0) => Cytidine monophosphate + PC(11M3/13D5) + Hydrogen Ion; catalysed by Choline/ethanolaminephosphotransferase 1 (CEPT1)

References:
PMID 19915674, PMID 22791820, PMID 10893425, PMID 24387990, PMID 24387991, PMID 7918629, PMID 9083101, PMID 14702039